# Ecsit complex (ECSIT, NDUFS3, NDUFAF1)

Organism: Homo sapiens
Source: CORUM
Cell line: HeLa mitochondria; HEK293 mitochondria
Purification: far western blotting; affinity technology
Reference: PMID 17344420

Ecsit is a cytosolic adaptor protein essential for inflammatory response and embryonic development via the Toll-like and BMP (bone morphogenetic protein) signal transduction pathways, respectively. Here, a mitochondrial function for Ecsit (an evolutionary conserved signaling intermediate in Toll pathways) in the assembly of mitochondrial complex I (NADH:ubiquinone oxidoreductase) has also been demonstrated. Ecsit isoform 1 copurifies with tandem affinity-purified NDUFAF1.

Subunits (3):
- ECSIT (ECSIT signaling integrator): Evolutionarily conserved signaling intermediate in Toll pathway, mitochondrial
- NDUFAF1 (NADH:ubiquinone oxidoreductase complex assembly factor 1): Complex I intermediate-associated protein 30, mitochondrial
- NDUFS3 (NADH:ubiquinone oxidoreductase core subunit S3): NADH dehydrogenase [ubiquinone] iron-sulfur protein 3, mitochondrial

Functions: mitochondrion; Ecsit-NDUFAF1 complex; protein-containing complex assembly
